# ITK (IL2 inducible T cell kinase)

Organism: Homo sapiens
Source: iPTMnet

Substrates (phosphorylation sites) (10):
- BMX (BMX non-receptor tyrosine kinase): Y216 (HPRD); Y224 (HPRD); PMID 12573241
- BTK (Bruton tyrosine kinase): Y223 (HPRD); PMID 11598012, 12445832, 12573241, 16497976, 8629002, 8630736
- CD28 (CD28 molecule): Y191 (HPRD); Y206 (HPRD); Y209 (HPRD); Y218 (HPRD); Y191 (SIGNOR); Y209 (SIGNOR); Y218 (SIGNOR); PMID 19901323, 8992971, 15144186, 22936936
- DEF6 (DEF6 guanine nucleotide exchange factor): Y210 (neXtProt); Y222 (neXtProt); PMID 22829599
- HAVCR2 (hepatitis A virus cellular receptor 2): Y265 (UniProt); PMID 17069754
- ITK (IL2 inducible T cell kinase): S565 (HPRD); Y180 (neXtProt); Y180 (RLIMS-P); Y180 (SIGNOR); Y180 (UniProt); PMID 17192257, 17439160, 19523959, 17897671, 12842872, 12573241
- LAT (linker for activation of T cells): Y200 (neXtProt); Y220 (neXtProt); PMID 12186560
- PLCG1 (phospholipase C gamma 1): Y775 (neXtProt); Y783 (neXtProt); Y783 (UniProt); PMID 17420479, 11564877
- SIGLEC10 (sialic acid binding Ig like lectin 10): Y597 (SIGNOR); Y667 (SIGNOR); PMID 11733002
- TEC (tec protein tyrosine kinase): Y206 (SIGNOR); PMID 12573241
